Organism: Mycobacterium leprae TN
Source: RegPrecise 3
Regulator type: RNA regulatory element
Size: 2 genes in 2 operons
Method: comparative genomics reconstruction; positions are relative to the first gene's start codon

Regulated operons:
- cbtG. Element: TGTACTATATGCGAC... at -298 (score 90.9). Genes: cbtG (ML1828): Predicted cobalt transporter.
- metE. Element: TAACCTGAATGATGC... at -392 (score 80.1). Genes: metE (ML0961): 5-methyltetrahydropteroyltriglutamate--homocysteine methyltransferase (EC 2.1.1.14).

Regulon: Cobalamin regulon
Biological process: Cobalamin biosynthesis
Effector: Adenosylcobalamin
Regulator family: RF00174
Regulog: Cobalamin - Mycobacteriaceae
